Thiamine diphosphate biosynthesis in Actinobacillus pleuropneumoniae serotype 7 (strain AP76)

Class: Cofactor biosynthesis

Sub-pathway: thiamine phosphate from 4-amino-2-methyl-5-diphosphomethylpyrimidine and 4-methyl-5-(2-phosphoethyl)-thiazole
Step 1 of 1: Thiamine-phosphate synthase, gene thiE (APP7_0582), UniProt B3GX82, EC 2.5.1.3
  2-[(2R,5Z)-2-carboxy-4-methylthiazol-5(2H)-ylidene]ethyl phosphate + 4-amino-2-methyl-5-(diphosphooxymethyl)pyrimidine + 2 H(+) = thiamine phosphate + CO2 + diphosphate [RHEA:47844]
  2-(2-carboxy-4-methylthiazol-5-yl)ethyl phosphate + 4-amino-2-methyl-5-(diphosphooxymethyl)pyrimidine + 2 H(+) = thiamine phosphate + CO2 + diphosphate [RHEA:47848]
  4-methyl-5-(2-phosphooxyethyl)-thiazole + 4-amino-2-methyl-5-(diphosphooxymethyl)pyrimidine + H(+) = thiamine phosphate + diphosphate [RHEA:22328]
  Cofactors: Mg(2+)
  Evidence for the pathway: by sequence model
